Reaction: Gram negative cell wall (MNXM18268) + 0.000505 Peptidoglycan polymer (n-1 subunits) (MNXM5258) = 0.000505 Peptidoglycan polymer (n subunits) (MNXM7630) + 0.000129 Lipopolysaccharide (Ecoli) (MNXM91640)
Not balanced or not checked.
Compounds:
- Gram negative cell wall (MNXM18268; seedM:cpd16489)
- Peptidoglycan polymer (n-1 subunits) (MNXM5258; seedM:cpd15666)
- Peptidoglycan polymer (n subunits) (MNXM7630; seedM:cpd15665)
- Lipopolysaccharide (Ecoli) (MNXM91640; biggM:lps_EC)

The same reaction in each source database:
- ModelSEED: 0.000129 lipopolysaccharide (Ecoli) + 0.000505 Peptidoglycan polymer (n subunits) = 0.000505 Peptidoglycan polymer (n-1 subunits) + Gram negative cell wall

Names: Gram negative cell wall biosynthesis

Source identifiers: ModelSEED rxn11922
MetaNetX MNXR144758
